IST1 (KIAA0174)
Signalling relations curated in SPIKE. Organism: Homo sapiens.

- Interacts with: APEH (Y2H) [PMID 16189514]; MST1 (Y2H) [PMID 16189514]; ATXN1 (Y2H) [PMID 16713569, 17145710]